Relations of Homo sapiens CDC25C in HumanCyc, through Pathway Commons
These relations were computed from reaction records, so a cited paper may support only one of the underlying steps.

CDC25C catalyses a step that precedes the step catalysed by SELENOO [PMID 30270044]; TPST1 [PMID 9501187]; TPST2.